MNXR192203: D-glucose:NADP+ 1-oxidoreductase

Reaction: alpha-D-glucose + NADP(+) = D-glucono-1,5-lactone + H(+) + NADPH
Mass and charge balanced.
EC numbers: 1.1.1.119 (glucose 1-dehydrogenase (NADP(+)))

The same reaction in each source database:
- ModelSEED rxn15662 (D-glucose:NADP+ 1-oxidoreductase; R07147): NADP + alpha-D-Glucose = NADPH + H+ + Gluconolactone
